Curated model of A. baumannii ATCC 19606 (BioModels MODEL2406250008): XAN transport
Organism: Acinetobacter baumannii ATCC 19606 = CIP 70.34 = JCM 6841
1 reaction and 2 genes.

1. Xanthine:uracil symporter (R968)
   External Xanthine [extracellular] + External Uracil [extracellular] => Xanthine [cytoplasm] + Uracil [cytoplasm]
   Genes: PROKKA_03361 or PROKKA_01691